Curated chemical-gene interactions, Comparative Toxicogenomics Database
Organism: Papio

The compound results in decreased activity of protein:
- MAP2K1, MAPK7 (PMID 9546238)

Interactions in context:
- the compound inhibits the reaction [Phorbol Esters results in increased expression of PLAT mRNA] (PMID 1310687)
- the compound inhibits the reaction [Phorbol Esters results in increased expression of PLAT protein] (PMID 1310687)

Effects on cell and tissue processes:
- the compound inhibits the reaction [F2 protein results in increased cell population proliferation], in Aorta, Myocytes, Smooth Muscle, Cells, Cultured (PMID 9546238)
- the compound inhibits the reaction [Phorbol Esters results in increased cell population proliferation], in Myocytes, Smooth Muscle, Cells, Cultured (PMID 1310687)

Compound: Heparin (MeSH D006493)
